Text mining of the figure suggests these Homo sapiens genes: CAT, ATF6, IRS1

Caption: Neuronal deterioration due to cerebral insulin resistance. 1. Under conditions of insulin resistance and neuroinflammation, TNF-α and IL-6 facilitate serine phosphorylation and IRS-1 inactivation, with decreased IR expression and consequent reduction in GLUT3 and GLUT4 translocation in neurons and astrocytes. 2. Reduced sensitivity to IR activation results in decreased intracellular signaling of neurons, astrocytes, and microglia, affecting PI3K-AKT and MAPK/ERK pathways, causing insulin to lose its neuromodulatory functions. 3. Through dysfunction of the PI3K-AKT pathway, Nrf2 and PGC-1a transcriptional activity is decreased, leading to lower production of antioxidant enzymes (Superoxide dismutase (SOD), catalase (CAT) and glutathione peroxidase (GPx), consequently the accumulation of ROS and lipid peroxidation byproducts, thus inducing oxidative stress and mitochondrial dysfunction. 4. The metabolic overload associated with insulin resistance causes ER stress due to the accumulation of ROS and misfolded and unfolded proteins, activating the UPR through the PERK, IRE1, and ATF6 pathways. This chronic UPR activation results in overexpression of C/EBP homologous protein (CHOP), inducing mitochondrial dysfunction and caspase-dependent cell death. 5. Cerebral insulin resistance modifies neurotransmission, decreasing inhibitory GABAergic action due to lower expression of GAD67 and vesicular GABA transporters, while increasing excitatory glutamatergic transmission with greater phosphorylation of NMDA receptors. Upward arrows (↑) indicate increased expression, activity, or upregulation, whereas downward arrows (↓) indicate decreased expression, activity, or downregulation. The black box delineates the dendritic region and its associated synapses. Colored circles represent the release of different molecules, such as IL-6 and GABA.Created in BioRender. Carpinteyro, S. (2026) https://BioRender.com/ugvy52c (accessed on 23 March 2026)
Paper: The Hidden Metabolic Roots of Epilepsy. Carmen Rubio, et al. Biomedicines. 2026 Apr;14(4). PMC13113497, F2
Pathway figure: Neuronal deterioration due to cerebral insulin resistance
